AMP biosynthesis via salvage pathway in Lysinibacillus sphaericus (strain C3-41)

Class: Purine metabolism

Sub-pathway: AMP from ADP
Step 1 of 1: Adenylate kinase, gene adk (Bsph_4593), UniProt B1HMV9, EC 2.7.4.3
  AMP + ATP = 2 ADP [RHEA:12973]
  Location: Cytoplasm
  Function: Catalyzes the reversible transfer of the terminal phosphate group between ATP and AMP. Plays an important role in cellular energy homeostasis and in adenine nucleotide metabolism.
  Evidence for the pathway: by sequence model

Sub-pathway: AMP from adenine
Step 1 of 1: Adenine phosphoribosyltransferase, gene apt (Bsph_3913), UniProt B1HV83, EC 2.4.2.7
  AMP + diphosphate = 5-phospho-alpha-D-ribose 1-diphosphate + adenine [RHEA:16609]
  Location: Cytoplasm
  Function: Catalyzes a salvage reaction resulting in the formation of AMP, that is energically less costly than de novo synthesis.
  Evidence for the pathway: by sequence model
